Ortholog: 4-nitrophenol 2-monooxygenase, reductase component
KEGG ortholog K29136
Symbol: nphA2
EC: 1.5.1.36

[Pathways]
* Aminobenzoate degradation (map00627)
* Riboflavin metabolism (map00740)
* Metabolic pathways (map01100)
* Microbial metabolism in diverse environments (map01120)
